MRPL20: pathway-derived functional interactions
Reactome functional interaction network. Organism: Homo sapiens.

MRPL20 is acted on by [catalysis, same complex, shared input] AURKAIP1, CHCHD1, DAP3, ERAL1, KGD4, MRPS10, MRPS11, MRPS12, MRPS14, MRPS15, MRPS16, MRPS17, MRPS18A, MRPS18B, MRPS18C, MRPS2, MRPS21, MRPS22, MRPS23, MRPS24, MRPS25, MRPS26, MRPS27, MRPS28, MRPS30, MRPS31, MRPS33, MRPS34, MRPS35, MRPS5, MRPS6, MRPS7, MRPS9, PTCD3.
MRPL20 is acted on by [catalysis, shared input] MTIF2, MTIF3.
MRPL20 is functionally linked, without direction, to [same complex, shared input] GFM1, GFM2, MRPL58, MRRF, MTRF1L, TUFM.
MRPL20 is functionally linked, without direction, to [same complex] GADD45GIP1, MRPL1, MRPL10, MRPL11, MRPL12, MRPL13, MRPL14, MRPL15, MRPL16, MRPL17, MRPL18, MRPL19, MRPL2, MRPL21, MRPL22, MRPL23, MRPL24, MRPL27, MRPL28, MRPL3, MRPL30, MRPL32, MRPL33, MRPL34, MRPL35, MRPL36, MRPL37, MRPL38, MRPL39, MRPL4, MRPL40, MRPL41, MRPL42, MRPL43, MRPL44, MRPL45, MRPL46, MRPL47, MRPL48, MRPL49, MRPL50, MRPL51, MRPL52, MRPL53, MRPL54, MRPL55, MRPL57, MRPL9, OXA1L.